Pathway figure: mTOR signaling pathway and its upstream elements
Paper: Upstream signalling of mTORC1 and its hyperactivation in type 2 diabetes (T2D). Muhammad Ali, et al. BMB Rep. 2017 Dec;50(12):601-609. PMC5749905, F1
Possible Homo sapiens genes, matched automatically to the figure's text: NF1, PTEN, GSK3B, RHEB, TERT

Caption: mTOR signaling pathway and its upstream elements. Amino acids, glucose, fatty acids, Wnt ligand, growth factors, hormones, stresses, energy status, and oxygen are key factors that affect mTORC1 activity. Upon activation, mTORC1 facilitates the synthesis of protein, lipids, and energy metabolism. It inhibits autophagy.
